Nicotine
Sus scrofa, Comparative Toxicogenomics Database, MeSH D009538

Nicotine results in decreased expression of mRNA:
- AMH, BCL2, CYP19A1, FSHR, INHBB, ITGB1, LAMB1, MAPK1, MAPK3, MAPK8, OCLN, RPP38 (PMID 32423882)

Nicotine results in decreased phosphorylation of protein:
- MAPK1, MAPK3, MAPK8 (PMID 32423882)

Nicotine results in decreased secretion of protein:
- AMH, INHBB (PMID 32423882)

Nicotine results in decreased expression of protein:
- ADCYAP1R1 (PMID 28506824)

Nicotine results in increased expression of mRNA:
- MMP9 (PMID 32423882)

Interactions in context:
- Nicotine inhibits the reaction [[Carbon Dioxide co-treated with Oxygen deficiency] results in decreased expression of ADCYAP1 protein] (PMID 28506824)
- Nicotine affects the reaction [[Oxygen deficiency co-treated with Carbon Dioxide] affects the expression of CHRNA2 protein] (PMID 28235547)
- Nicotine affects the reaction [[Oxygen deficiency co-treated with Carbon Dioxide] affects the expression of CHRNA3 protein] (PMID 28235547)
- Nicotine affects the reaction [[Oxygen deficiency co-treated with Carbon Dioxide] affects the expression of CHRNA7 protein] (PMID 28235547)
- Nicotine affects the reaction [[Oxygen deficiency co-treated with Carbon Dioxide] affects the expression of CHRNA9 protein] (PMID 28235547)
- Nicotine affects the reaction [[Oxygen deficiency co-treated with Carbon Dioxide] affects the expression of CHRNB2 protein] (PMID 28235547)

Effects on cell and tissue processes:
- Nicotine results in increased apoptotic process, in Sertoli Cells (PMID 32423882)
- Amphetamine inhibits the reaction [Nicotine inhibits the reaction [15-Hydroxy-11 alpha,9 alpha-(epoxymethano)prosta-5,13-dienoic Acid results in increased vasoconstriction]], in Basilar Artery (PMID 27260673)
- Dextroamphetamine inhibits the reaction [Nicotine inhibits the reaction [15-Hydroxy-11 alpha,9 alpha-(epoxymethano)prosta-5,13-dienoic Acid results in increased vasoconstriction]], in Basilar Artery (PMID 27260673)
- Ketamine inhibits the reaction [Nicotine inhibits the reaction [15-Hydroxy-11 alpha,9 alpha-(epoxymethano)prosta-5,13-dienoic Acid results in increased vasoconstriction]], in Basilar Artery (PMID 27260673)
- Ketamine inhibits the reaction [Nicotine inhibits the reaction [15-Hydroxy-11 alpha,9 alpha-(epoxymethano)prosta-5,13-dienoic Acid results in increased vasoconstriction]], in Circle of Willis (PMID 27260673)
- Methamphetamine inhibits the reaction [Nicotine inhibits the reaction [15-Hydroxy-11 alpha,9 alpha-(epoxymethano)prosta-5,13-dienoic Acid results in increased vasoconstriction]], in Basilar Artery (PMID 27260673)
- Methamphetamine inhibits the reaction [Nicotine inhibits the reaction [15-Hydroxy-11 alpha,9 alpha-(epoxymethano)prosta-5,13-dienoic Acid results in increased vasoconstriction]], in Circle of Willis (PMID 27260673)
- Nicotine inhibits the reaction [15-Hydroxy-11 alpha,9 alpha-(epoxymethano)prosta-5,13-dienoic Acid results in increased vasoconstriction], in Basilar Artery (PMID 27260673)
- Nicotine inhibits the reaction [15-Hydroxy-11 alpha,9 alpha-(epoxymethano)prosta-5,13-dienoic Acid results in increased vasoconstriction], in Circle of Willis (PMID 27260673)
- N-Methyl-3,4-methylenedioxyamphetamine inhibits the reaction [Nicotine inhibits the reaction [15-Hydroxy-11 alpha,9 alpha-(epoxymethano)prosta-5,13-dienoic Acid results in increased vasoconstriction]], in Basilar Artery (PMID 27260673)
- Tetrodotoxin inhibits the reaction [Nicotine inhibits the reaction [15-Hydroxy-11 alpha,9 alpha-(epoxymethano)prosta-5,13-dienoic Acid results in increased vasoconstriction]], in Basilar Artery (PMID 27260673)
- Tetrodotoxin inhibits the reaction [Nicotine inhibits the reaction [15-Hydroxy-11 alpha,9 alpha-(epoxymethano)prosta-5,13-dienoic Acid results in increased vasoconstriction]], in Circle of Willis (PMID 27260673)
